Pathway figure: Kinetic Model of Dopamine- and Calcium-Dependent Striatal Synaptic Plasticity
Paper: A Kinetic Model of Dopamine- and Calcium-Dependent Striatal Synaptic Plasticity. Takashi Nakano, et al. PLoS Comput Biol. 2010 Feb;6(2):e1000670. PMC2820521, Figure 2

Caption: The red and blue arrows indicate activation and inhibition, respectively. Detailed information on the regulatory pathways is provided in the section, and the rough sketch of the signal flow is as follows. Glutamate binds to its corresponding receptors and increases intracellular calcium. D1R binding to dopamine increases cAMP. Calcium and cAMP alter the number of AMPA membrane receptors via downstream cascades and, thereby, regulate the synaptic efficacy of the neuron. The bi-directional effect of calcium on receptor should be mentioned. The activation level (open probability) of receptor displays a bell-shaped response curve to intracellular calcium concentrations. The receptor activation level is maximal when intracellular calcium concentration is approximately . However, more (and less) calcium reduces receptor activation. To represent this regulation, two complementary arrows represent activation and inhibition from calcium to receptor in this diagram. In addition, one arrow originates from Ser137 and terminates at an arrow from PP2B to Thr34. Phosphorylation of Ser137 decreases the rate of Thr34 dephosphorylation by PP2B. Therefore, Ser137 contributes to disinhibition of the PP2B-Thr34 pathway . The arrow from Ser137 represents this effect.
